MNXR158003: 3 hydroxyacyl CoA dehydrogenase 3 oxoheptaryl CoA

Reaction: 3 Hydroxyheptanoyl CoA (MNXM1091802) + NAD(+) (MNXM8) = 3 oxoheptanoyl CoA (MNXM1091891) + NADH (MNXM10)
Not balanced or not checked.
Compounds:
- 3 Hydroxyheptanoyl CoA (MNXM1091802; biggM:3hhpcoa)
- NAD(+) (MNXM8; chebi:57540), C21H26N7O14P2, charge -1, SMILES NC(=O)C1=CC=C[N+]([C@@H]2O[C@H](COP(=O)([O-])OP(=O)([O-])OC[C@H]3O[C@@H](N4C=NC5=C4N=CN=C5N)[C@H](O)[C@@H]3O)[C@@H](O)[C@H]2O)=C1
- 3 oxoheptanoyl CoA (MNXM1091891; biggM:3ohpcoa)
- NADH (MNXM10; chebi:57945), C21H27N7O14P2, charge -2, SMILES NC(=O)C1=CN([C@@H]2O[C@H](COP(=O)([O-])OP(=O)([O-])OC[C@H]3O[C@@H](N4C=NC5=C4N=CN=C5N)[C@H](O)[C@@H]3O)[C@@H](O)[C@H]2O)C=CC1

The same reaction in each source database:
- BiGG HACD10i (3 hydroxyacyl CoA dehydrogenase 3 oxoheptaryl CoA): H+ + Nicotinamide adenine dinucleotide - reduced + 3 oxoheptanoyl CoA = Nicotinamide adenine dinucleotide + 3 Hydroxyheptanoyl CoA
